Possible Homo sapiens genes, matched automatically to the figure's text: TSC1, TSC2, RHEB, EIF4E

Caption: The influence of the SRSF1 splicing factor on malignancy through AKT signalling. (A) PIP3 activates AKT signalling through phosphorylation. This leads to the activation of transcription and inhibits the mTORC1 signalling pathway. mTORC1 activates AKT signalling through phosphorylation of AKT (B) SRFS1 influences splicing downstream of the AKT signalling pathway by interacting with mTORC1 pathway. mTOR and SRSF1 signalling converge at S6K. Different S6K isoforms can stimulate or inhibit apoptosis and contribute to malignancy.
Paper: Splicing machinery genomics events in acute myeloid leukaemia (AML): in search for therapeutic targets, diagnostic and prognostic biomarkers. Zodwa Dlamini, et al. Am J Cancer Res. 2020;10(9):2690-2704. PMC7539770, F3
Pathway figure: Influence of the SRSF1 splicing factor on malignancy through AKT signalling
